The emergence of multi-drug resistant strains of human pathogens is a major concern
Synthesis and Analysis of Substrate Analogues for UDP-Galactopyranose Mutase: Implication for an Oxocarbenium Ion Intermediate in the Catalytic Mechanism. Kenji Itoh, et al. Org Lett. ;9(5):879-882. PMC2515276, S1

The emergence of multi-drug resistant strains of human pathogens is a major concern. The prevalence of these resistant strains has compelled researchers to investigate new targets/approaches for antimicrobial drug design. The pathway for D-galactofuranose (Galf) biosynthesis is one potential target for chemotherapeutic development. Galf is an essential component in the glycoconjugates of many pathogenic microorganisms, but has not been found in mammals. In the Galf biosynthetic pathway, UDP-D-galactopyranose (UDP-Galp , 1) is converted to UDP-D-galactofuranose (UDP-Galf, 2) by UDP-galactopyranose mutase (UGM) (), and Galf is subsequently transferred from 2 to various glycoconjugates by the appropriate galactofuranosyl transferase. Since UGM is pivital for mycobacterial cell growth and infection, UGM inhibitors may be potential antimicrobial agents.
